Contribution of miRs/target genes involved in the innate immune and inflammatory response pathway in the spleen in Lagovirus europaeus infection
MicroRNAs Regulate the Expression of Genes Related to the Innate Immune and Inflammatory Response in Rabbits Infected with Lagovirus europaeus GI.1 and GI.2 Genotypes. Ewa Ostrycharz-Jasek, et al. Int J Mol Sci. 2024 Sep;25(17). PMC11394960, F10

Contribution of miRs/target genes involved in the innate immune and inflammatory response pathway in the spleen in Lagovirus europaeus infection. In the spleen, the miR-155 expression increases during L. europaeus/GI.1 and GI.2 genotypes’ infections inhibit MyD88 and p65 (MyD88—Spearman’s rank correlation Rho: −0.81, p = 0.004, p65—Spearman’s rank correlation Rho: −0.98, p < 0.001 for GI.1 and MyD88—Spearman’s rank correlation Rho: −0.81, p = 0.004, p65—Spearman’s rank correlation Rho: −0.91, p < 0.001 for GI.2). Decreased expression of miR-223 correlates with upregulated expression level of NLRP3 (Spearman’s rank correlation Rho: −0.95, p < 0.001 for GI.1). ?—Requires further research

Automatic matches of the figure's words to Homo sapiens gene names (unchecked): MYD88, NLRP3, TLR4, IRAK1, TRAF6, TAB2
